ALPP (Homo sapiens): relations recorded in Comparative Toxicogenomics Database
Pathway Commons computed the links between genes from records about chemicals. Many just mean that two genes share a chemical or a treatment in the cited papers.

ALPP catalyses a step that follows the step catalysed by CYP17A1 [PMID 1495895, 14522586, 15555913, 15562394, 15640159, 16030167 and 3 more]; GSTA1 [PMID 1495895, 23650189]; GSTA3 [PMID 1495895, 18426392, 23650189]; HSD17B2 [PMID 1495895, 16054388]; HSD3B1 [PMID 1495895, 16054388]; LHB [PMID 1495895, 19439726, 22155568, 22872763, 23152920, 23433069]; TNF [PMID 1495895, 16030167].
ALPP catalyses a step that precedes the step catalysed by ABCB1 [PMID 1495895, 15290871]; AKR1C3 [PMID 1495895, 19010312, 20036328]; AKR1D1 [PMID 1495895, 25500266]; CGA [PMID 1495895, 19228890, 19603415, 19883722, 19921479, 21642635 and 3 more]; CGB3 [PMID 1495895, 22429990, 26049154, 26377646]; CGB5 [PMID 1495895, 22429990, 26049154, 26377646]; CGB8 [PMID 1495895, 22429990, 26049154, 26377646]; CYP19A1 [PMID 1495895, 9435150, 11751016, 16024248, 16030167, 16054388 and 5 more]; CYP1A1 [PMID 1495895, 10975606]; CYP2B6 [PMID 1495895, 12464242, 19833192]; CYP2C19 [PMID 1495895, 9714305]; CYP3A4 [PMID 1495895, 2271712, 9047321, 11231118, 11377097, 12401345 and 45 more]; CYP3A43 [PMID 1495895, 15548719]; CYP3A5 [PMID 1495895, 15383492, 15499178, 15845858, 15876487, 16012074 and 4 more]; CYP3A7 [PMID 1495895, 15845858]; CYP46A1 [PMID 1495895, 14640697]; DHRS11 [PMID 1495895, 30926317]; FLG [PMID 1495895, 30245359]; FSHB [PMID 1495895, 15781295, 17028438, 18535249, 19587329, 29273543]; HSD17B1 [PMID 1495895, 16054388, 18855374]; HSD17B12 [PMID 1495895, 16166196, 17280614, 17641292]; HSD17B2 [PMID 1495895, 16054388]; HSD17B4 [PMID 1495895, 16054388]; HSD17B7 [PMID 1495895, 16054388]; IGF2 [PMID 1495895, 24055520].
ALPP catalyses a step that precedes the step catalysed by LHB [PMID 1495895, 17579202, 19440488, 22247282, 24398026, 24451217 and 3 more]; NR1I3 [PMID 1495895, 32428594]; PRL [PMID 1495895, 6643949]; TGFB1 [PMID 1495895, 18635743]; UGT2B15 [PMID 1495895, 7835232]; UGT2B17 [PMID 1495895, 8798464].
ALPP changes the state of ALDH2 [PMID 1495895, 10609638]; AR [PMID 1495895, 9705896, 12676605, 12970580, 14565775, 14628596 and 14 more]; CXCL8 [PMID 1495895, 27239218]; CYP19A1 [PMID 1495895, 16039845]; CYP1A1 [PMID 1495895, 27966929]; CYP1A2 [PMID 1495895, 27966929]; CYP1B1 [PMID 1495895, 19563207, 27966929]; CYP3A4 [PMID 1495895, 27966929]; ESR1 [PMID 1495895, 9048584, 11162928, 11518614, 11944962, 12127041 and 13 more]; ESR2 [PMID 1495895, 11518614, 19913605, 27633901, 31836225, 33049310]; FSHB [PMID 1495895, 15535423, 16318399]; HSD11B1 [PMID 1495895, 25526675]; IGF1 [PMID 1495895, 16368782]; IGFBP3 [PMID 1495895, 16368782]; LHB [PMID 909588, 1495895, 2685008, 15535423, 15572414, 16318399]; NCOA1 [PMID 1495895, 23383871]; NR1I2 [PMID 1495895, 21291553, 33049310]; NR3C2 [PMID 1495895, 17105867]; NRIP1 [PMID 1495895, 23383871]; PGR [PMID 1495895, 25752796]; PPARG [PMID 1495895, 27633901]; PTK2 [PMID 1495895, 22700542]; SHBG [PMID 1495895, 25349334]; SLC39A9 [PMID 1495895, 31152826]; THRB [PMID 1495895, 33049310].
ALPP changes the state of TNF [PMID 1495895, 27239218]; TRAF6 [PMID 1495895, 29625166].
ALPP controls consumption of androst-4-ene-3,17-dione [PMID 1495895].
ALPP controls production of 4-nitrophenyl phosphate [PMID 1495895]; acetophenone [PMID 1495895]; epitestosterone [PMID 1495895]; estrone [PMID 1495895]; testosterone [PMID 1495895].
ALPP has its expression controlled by TGFB1 [PMID 30165855].
ALPP has its state changed by ADRA1A [PMID 16815919, 20030735]; ADRA1B [PMID 16815919, 20030735]; ADRA1D [PMID 16815919, 20030735]; ADRA2A [PMID 16815919, 20030735]; ADRA2B [PMID 16815919, 20030735]; ADRA2C [PMID 16815919, 20030735]; AGT [PMID 16815919, 18331727]; AKT1 [PMID 16094411, 16815919]; ATP2B1 [PMID 16452157, 16815919]; ATP2B4 [PMID 16452157, 16815919]; BDKRB1 [PMID 16815919]; BDKRB2 [PMID 15363968, 16815919, 17571167, 18054572]; C5 [PMID 16815919, 19284563, 19346296]; CASR [PMID 16815919, 17041782, 19781536, 21562303]; CAV3 [PMID 16815919, 21294223]; CCL11 [PMID 10984371, 16815919]; CCL13 [PMID 10984371, 16815919]; CCL2 [PMID 10984371, 16771778, 16815919]; CCL5 [PMID 10984371, 16815919]; CCL7 [PMID 10984371, 16815919]; CCR10 [PMID 12055238, 16815919]; CCR4 [PMID 12055238, 16815919]; CCR8 [PMID 12055238, 16815919]; CCR9 [PMID 12055238, 16815919]; CD28 [PMID 14607919, 16815919].
ALPP has its state changed by CHRM1 [PMID 12456425, 16815919]; CHRNA7 [PMID 16815919, 21051662, 21715663]; CHRNB2 [PMID 16815919, 21715663]; CXCL10 [PMID 16815919, 25833952]; CXCL12 [PMID 10984371, 11872090, 16815919]; CXCL2 [PMID 16815919, 25833952]; CXCL5 [PMID 16815919, 25833952]; CXCL8 [PMID 10984371, 11298490, 15748943, 16815919]; CXCL9 [PMID 12517959, 16815919, 25833952]; CXCR1 [PMID 11298490, 12055238, 16815919]; CXCR2 [PMID 11298490, 16815919, 25833952]; CXCR3 [PMID 12055238, 12517959, 16815919, 25833952]; CXCR4 [PMID 12055238, 16815919]; CXCR5 [PMID 12055238, 16815919]; CYP2E1 [PMID 16815919, 19028543]; CYSLTR1 [PMID 8014876, 9934474, 10391245, 10462554, 10509933, 11093801 and 6 more]; CYSLTR2 [PMID 11093801, 16815919]; EDN1 [PMID 16815919, 19429182]; EGF [PMID 11527950, 16815919]; F2 [PMID 2125206, 16815919, 22244921]; F2RL1 [PMID 16793902, 16815919, 17571167]; F2RL3 [PMID 16702038, 16815919]; GPBAR1 [PMID 16815919, 23022524]; HCAR3 [PMID 16815919, 19237584]; HRH1 [PMID 2419744, 11238657, 16815919, 19443731, 32061592].
ALPP has its state changed by HRH4 [PMID 11181941, 16815919, 17507084]; IFNG [PMID 16815919, 23747339, 26609140]; IL1B [PMID 16815919, 23747339]; ITPR1 [PMID 16815919, 17241155]; KCNN4 [PMID 14985237, 16815919]; KDR [PMID 16815919]; KNG1 [PMID 10535458, 15363968, 16815919, 18054572]; OR1D2 [PMID 16815919, 21454470]; P2RX3 [PMID 12694404, 16815919]; P2RX7 [PMID 16815919]; P2RY1 [PMID 12694404, 16815919]; P2RY2 [PMID 16815919]; P2RY4 [PMID 12694404, 16815919]; PAFAH1B1 [PMID 15001556, 16815919]; PDGFB [PMID 16815919, 19576918]; PKD1 [PMID 15001556, 16815919]; PKD2 [PMID 15001556, 16815919]; PLA2G1B [PMID 15528384, 16815919]; PON2 [PMID 16141008, 16815919]; PRKCE [PMID 16793902, 16815919]; PRKD1 [PMID 15471852, 16815919]; PTGDR2 [PMID 16256979, 16815919]; PTGIR [PMID 16815919]; PTH [PMID 16094769, 16815919]; RYR1 [PMID 16372898, 16815919, 18719443, 19191329].
ALPP has its state changed by SCT [PMID 1220513, 16815919]; SPHK1 [PMID 16815919]; STIM1 [PMID 16815919, 18439569]; TGFA [PMID 9263032, 11527950, 16815919]; TGFB1 [PMID 15703175, 16815919]; TNF [PMID 16815919, 18704935, 23747339, 26609140]; TRPA1 [PMID 16815919, 17314320, 17684094, 19507004]; TRPC1 [PMID 16815919, 24953315]; TRPC6 [PMID 11535132, 14551041, 16815919, 21562303]; TRPM2 [PMID 16815919, 22036725]; TRPM7 [PMID 16815919, 19515901]; TRPV1 [PMID 11606325, 16597917, 16815919, 17332266, 17508023, 19602228]; TRPV2 [PMID 16815919]; TRPV4 [PMID 16815919, 18355916]; TRPV5 [PMID 16815919, 23747339]; TRPV6 [PMID 16815919, 17292493, 19996302, 21146870, 30170189]; VEGFA [PMID 14551041, 16815919, 30524369].
ALPP is affected by 17alpha-ethynylestradiol [PMID 18936297]; 17beta-estradiol [PMID 16053526, 17404688, 23019147, 30165855]; 2,3,7,8-tetrachlorodibenzodioxine [PMID 26159488]; 3',5'-cyclic AMP [PMID 16036225]; 5-aza-2'-deoxycytidine [PMID 17630775, 21095227]; Arsenic Trioxide [PMID 30093655]; Ca ++; Delta(9)-tetrahydrocannabinol [PMID 26070387]; ICI 118551 [PMID 16036225]; Norfluoxetine [PMID 16036225]; Resveratrol [PMID 23557933]; Silver [PMID 28959546]; aflatoxin B1 [PMID 32234424]; all-trans-retinoic acid [PMID 23830798, 30093655]; alternariol [PMID 32328700]; amphetamine [PMID 16036225]; atazanavir sulfate [PMID 33819548]; atrazine [PMID 22378314]; benzo[a]pyrene [PMID 27901495, 35870112]; benzo[a]pyrene diol epoxide I [PMID 20018196]; bisphenol A [PMID 23019147]; chenodeoxycholic acid [PMID 33819548]; chloropicrin [PMID 26352163, 28476498]; chlorpromazine [PMID 16036225]; clozapine [PMID 16036225].
ALPP is affected by colforsin daropate hydrochloride [PMID 16036225]; coumarin [PMID 35688186]; crocidolite asbestos [PMID 29523930]; cyclosporin A [PMID 33819548]; deoxycholic acid [PMID 33819548]; desipramine [PMID 16036225]; diallyl disulfide [PMID 36758788]; endosulfan [PMID 26159488]; formaldehyde [PMID 28937961]; genistein [PMID 23019147, 26865667]; glycidyl methacrylate [PMID 36641056]; glycochenodeoxycholic acid [PMID 33819548]; glycocholic acid [PMID 33819548]; glycodeoxycholic acid [PMID 33819548]; graphite [PMID 22157353]; hydrogen peroxide [PMID 21179406]; isoprenaline [PMID 16036225]; lithium chloride [PMID 16053526]; mono(2-ethylhexyl) phthalate [PMID 36695872]; nefazodone [PMID 33819548]; paracetamol [PMID 33819548]; perfluorononanoic acid [PMID 32588087]; perfluorooctane-1-sulfonic acid [PMID 32588087]; perfluorooctanoic acid [PMID 23978341]; phenobarbital [PMID 19159669].
ALPP is affected by potassium chromate [PMID 22714537]; progesterone [PMID 17404688]; strontium dichloride; sulforaphane [PMID 26833863, 31838189]; thapsigargin [PMID 29453283]; valproic acid [PMID 29154799].